# Familial natural short sleep
KEGG disease H02849
Category: Nervous system disease

Familial natural short sleep (FNSS) is a rare genetic trait characterized by the ability to sleep 4-6.5 hours per night without experiencing daytime sleepiness or significant impairments. Mutations in BHLHE41 and ADRB1 have been identified in this condition.

[Genes]
  (FNSS1) BHLHE41 (basic helix-loop-helix family member e41)
  (FNSS2) ADRB1 (adrenoceptor beta 1)
  (FNSS3) NPSR1 (neuropeptide S receptor 1)

[Pathways]
  Neuroactive ligand signaling (hsa04082)

[Networks]
  Neuroactive ligand signaling (nt06544)

[Classification]
  Human diseases in ICD-11 classification > 07 Sleep-wake disorders > Circadian rhythm sleep-wake disorders > 7A6Z  Circadian rhythm sleep-wake disorders, unspecified
  Pathway-based classification of diseases > Cellular process > nt06544  Neuroactive ligand signaling

[Cross-references]
  ICD-11: 7A6Z
  MeSH: D012893
  OMIM: 612975 618591 621336

[References]
  Ashbrook LH et al. Genetics of the human circadian clock and sleep homeostat. Neuropsychopharmacology 45:45-54 (2020) doi:10.1038/s41386-019-0476-7
  Pellegrino R et al. A novel BHLHE41 variant is associated with short sleep and resistance to sleep deprivation in humans. Sleep 37:1327-36 (2014) PMID:25083013 [FNSS1]
  Shi G et al. A Rare Mutation of beta(1)-Adrenergic Receptor Affects Sleep/Wake Behaviors. Neuron 103:1044-1055.e7 (2019) PMID:31473062 [FNSS2]
  Xing L et al. Mutant neuropeptide S receptor reduces sleep duration with preserved memory consolidation. Sci Transl Med 11:11/514/eaax2014 (2019) PMID:31619542 [FNSS3]
